Reaction: 2-oxoglutarate (MNXM1368744) + Histidonol Phosphate (MNXM527156) = 3-(imidazol-4-yl)-2-oxopropyl phosphate (MNXM1456) + L-glutamate (MNXM741173)
Not balanced or not checked.
Compounds:
- 2-oxoglutarate (MNXM1368744; chebi:16810), C5H4O5, charge -2, SMILES O=C([O-])CCC(=O)C(=O)[O-]
- Histidonol Phosphate (MNXM527156; seedM:cpd29994)
- 3-(imidazol-4-yl)-2-oxopropyl phosphate (MNXM1456; chebi:57766), C6H7N2O5P, charge -2, SMILES O=C(COP(=O)([O-])[O-])CC1=CNC=N1
- L-glutamate (MNXM741173; chebi:29985), C5H8NO4, charge -1, SMILES [NH3+][C@@H](CCC(=O)[O-])C(=O)[O-]

The same reaction in each source database:
- ModelSEED: L-Glutamate + imidazole acetol-phosphate = 2-Oxoglutarate + Histidonol Phosphate

Names: Histidinol Phosphate Aminotransferase; JM_Cre_387; histidinol-phosphate transaminase
EC numbers: 2.6.1.9 (histidinol-phosphate transaminase)
Source identifiers: ModelSEED rxn33999
MetaNetX MNXR180489
